Fendosal (USAN/INN)
KEGG drug D04145
Also called: Alnovin (TN)

## Properties
- Formula: C25H19NO3
- Exact mass: 381.1365
- Mol weight: 381.42

## Efficacy
- Anti-inflammatory

## Class
- Anti-inflammatory
- DG01504  Nonsteroidal anti-inflammatory drug (NSAID)
- DG01909  Anti-inflammatory drug, salicylic acid derivatives

## Classification
- Drug groups > Anti-inflammatory > DG01504  Nonsteroidal anti-inflammatory drug (NSAID) > DG01909  Anti-inflammatory drug, salicylic acid derivatives

## Cross-references
- CAS: 53597-27-6
- PubChem: 47206092
- ChEBI: 135595
- LigandBox: D04145
- J-GLOBAL: J10.062E
